Mitragynine
KEGG compound C09226

[Properties]
Formula: C23H30N2O4
Exact mass: 398.2206
Mol weight: 398.49

[Cross-references]
CAS: 4098-40-2
PubChem: 11417
KNApSAcK: C00001751
NIKKAJI: J8.681I
